Activation of NFKB via the classical and the alternative pathway
Keystones in lymph node development. Katrin S Blum, et al. J Anat. 2006 Nov;209(5):585-595. PMC2100342, F3

Activation of NF-κB via the classical and the alternative pathway. Signalling via the LTβR can initiate both NF-κB activation pathways. The classical pathway leads to the expression of the inflammatory molecules VCAM1, MIP-1β and MIP-2, and an increase of p100. The first step in this cascade is the activation of the β unit of the IKK complex. This activated IKKβ complex leads to phosphorylation and ubiquitination of the IκBα, which allows the p50-RelA heterodimer to translocate to the nucleus and bind to the DNA. The alternative pathway follows a similar mechanism: after activation of the IKKα complex, p100 is phosphorylated and processed to p52. The remaining p52-RelB heterodimer induces the expression of the homeostatic cytokines CCL19, CCL21, CXCL13 and CXCL12, after translocation into the nucleus. (Modified from .)

Text mining of the figure suggests these Homo sapiens genes: LTBR, RELA, REL, RELB, VCAM1
